serine/threonine protein kinase KIN1/2
KEGG ortholog K19852
Symbol: KIN1_2
EC: 2.7.11.1

Functional classification:
- KEGG Orthology (KO) > Brite Hierarchies > Protein families: metabolism > Protein kinases
- KEGG Orthology (KO) > Brite Hierarchies > Protein families: genetic information processing > Membrane trafficking
- Enzymes > 2. Transferases > 2.7  Transferring phosphorus-containing groups > 2.7.11  Protein-serine/threonine kinases > 2.7.11.1  non-specific serine/threonine protein kinase
- Protein kinases > Serine/threonine kinases: CAMK group > CAMKL family
- Membrane trafficking > Exocytosis > Calcium ion-dependent exocytosis > Kinases and associated proteins

Genes in model organisms:
- Saccharomyces cerevisiae (budding yeast): KIN1, KIN2
- Schizosaccharomyces pombe (fission yeast): kin1

Cross-references:
- COG: COG0515

References:
- Tibbetts M et al. KIN1 and KIN2 protein kinases localize to the cytoplasmic face of the yeast plasma membrane. Exp Cell Res 213:93-9 (1994) PMID:8020610
- Elbert M et al. The yeast par-1 homologs kin1 and kin2 show genetic and physical interactions with components of the exocytic machinery. Mol Biol Cell 16:532-49 (2005) doi:10.1091/mbc.E04-07-0549
